MNXR181269: alcohol dehydrogenase [NAD(P)+]

Reaction: NADH (MNXM10) + (R)-(+)-citronellal (MNXM5387) = (+)-thujan-3-ol (MNXM733875) + NAD(+) (MNXM8)
Not balanced or not checked.
EC numbers: 1.1.1.71 (alcohol dehydrogenase [NAD(P)(+)])

The same reaction in each source database:
- ModelSEED rxn35934 (alcohol dehydrogenase [NAD(P)+]; ALCOHOL-DEHYDROGENASE-NADP+-RXN.c.metaexp.CPD-12885_CPD-13995_NAD_NADH; alcohol dehydrogenase [NAD(P)]; alcohol:NAD(P)+ oxidoreductase; aldehyde reductase (NADPH/NADH); retinal reductase): NAD + H+ + (+)-Thujan-3-ol = NADH + (R)-(+)-Citronellal
